Regulation of GSK3B phosphorylation by ZDHHC4-mediated palmitoylation (Human)
GO-CAM causal activity model. Organism: Homo sapiens.

Activities in causal order:
1. palmitoyltransferase activity, enabled by ZDHHC4 [direct assay: PMID 30605677]
   input: GSK3B [PMID 35606353]
   occurs in: endoplasmic reticulum [PMID 21926431]
   removes input for (-) step 2 (AKT1 protein serine/threonine kinase activity) [direct assay: PMID 30605677]

2. protein serine/threonine kinase activity, enabled by AKT1 [direct assay: PMID 8524413]
   input: GSK3B [PMID 8524413]
   occurs in: cytoplasm [PMID 26440888]
   part of: positive regulation of cell migration [PMID 38020884]
   directly negatively regulates (-) step 3 (GSK3B protein serine/threonine kinase activity) [direct assay: PMID  8524413]

3. protein serine/threonine kinase activity, enabled by GSK3B [direct assay: PMID 18348280]
   input: EZH2 [PMID 27494834]
   occurs in: cytoplasm [PMID 20937854]
   part of: negative regulation of cell migration [PMID 27494834]
   directly negatively regulates (-) step 4 (EZH2 histone methyltransferase activity) [direct assay: PMID 18348280]

4. histone methyltransferase activity, enabled by EZH2 [mutant phenotype: PMID 26694085]
   occurs in: chromosome [PMID 19734898]
   part of: positive regulation of cell migration [PMID 35609316]

Gene products: AKT1, EZH2, GSK3B, ZDHHC4